Ortholog: protein transport protein SEC24
KEGG ortholog K14007
Symbol: SEC24

Pathways
Protein processing in endoplasmic reticulum (map04141)
Pathogenic Escherichia coli infection (map05130)

Diseases
Cole-Carpenter syndrome (H01572)

Functional classification
KEGG Orthology (KO) > Brite Hierarchies > Protein families: genetic information processing > Membrane trafficking
Membrane trafficking > Endoplasmic reticulum (ER) - Golgi transport > Forward pathways > Coat protein complex II (COP-II)

Genes in model organisms
Homo sapiens (human): SEC24B, SEC24A, SEC24C, SEC24D
Mus musculus (house mouse): Sec24c, Sec24d, Sec24a, Sec24b
Drosophila melanogaster (fruit fly): Sec24CD, Sec24AB
Caenorhabditis elegans (nematode): sec-24.1, sec-24.2
Saccharomyces cerevisiae (budding yeast): SFB3, SEC24, SFB2
Arabidopsis thaliana (thale cress): ERMO2, CEF, AT4G32640
Rattus norvegicus (rat): Sec24a, Sec24b, Sec24d, Sec24c
Danio rerio (zebrafish): sec24a, sec24b, sec24d, si:dkey-13n15.2, sec24c
Schizosaccharomyces pombe (fission yeast): sfb3, sec24
Oryza sativa japonica (Japanese rice): 4334998, 4352115

References
Lederkremer GZ et al. Structure of the Sec23p/24p and Sec13p/31p complexes of COPII. Proc Natl Acad Sci U S A 98:10704-9 (2001) doi:10.1073/pnas.191359398
Pagano A et al. Sec24 proteins and sorting at the endoplasmic reticulum. J Biol Chem 274:7833-40 (1999) doi:10.1074/jbc.274.12.7833
